52 reactions in ModelSEED biochemistry, ordered through shared intermediates.

1. rxn01062 | Cholesterol:NADP+ delta7-oxidoreductase | NADP + Cholesterol <=> NADPH + H+ + Provitamin D3 | EC 1.3.1.21
2. rxn02371 | 5alpha-cholest-7-en-3beta-ol, NADH:oxygen 5-oxidoreductase | NADH + O2 + H+ + Lathosterol => 2 H2O + NAD + Provitamin D3 | EC 1.14.21.6
3. rxn02407 | 5alpha-Cholest-7-en-3beta-ol delta7-delta8-isomerase | Lathosterol <=> Zymostenol | EC 5.3.3.5; dG'0 -1.6 +/- 2.1 kcal/mol (dGPredictor)
4. rxn26880 | RXN66-24.c | NADPH + H+ + 5alpha-cholesta-8-en-3-one <=> NADP + Zymostenol | EC 1.1.1.270; dG'0 -2.2 +/- 0.4 kcal/mol (eQuilibrator)
5. rxn04147 | squalene synthase | NADPH + H+ + 2 Farnesyldiphosphate => NADP + 2 PPi + Supraene | EC 2.5.1.21
6. rxn02063 | squalene,NADPH:oxygen oxidoreductase (2,3-epoxidizing) | NADPH + O2 + H+ + Supraene => H2O + NADP + Squalene 2,3-oxide | EC 1.14.13.132, 1.14.99.7
7. rxn02290 | (S)-2,3-Epoxysqualene mutase (cyclizing, lanosterol-forming) | Squalene 2,3-oxide => Lanosterol | EC 5.4.99.7
8. rxn02618 | lanosterol delta24-reductase | NADPH + H+ + Lanosterol => NADP + 24,25-Dihydrolanosterol | EC 1.3.1.72; dG'0 -14.7 +/- 0.5 kcal/mol (eQuilibrator)
9. rxn26782 | RXN66-11.c | NADPH + O2 + H+ + 24,25-Dihydrolanosterol => H2O + NADP + 4,4-dimethyl-14alpha-hydroxymethyl-5alpha-cholesta-8-en-3beta-ol | EC 1.14.13.70
10. rxn26784 | RXN66-12.c | NADPH + O2 + H+ + 4,4-dimethyl-14alpha-hydroxymethyl-5alpha-cholesta-8-en-3beta-ol => 2 H2O + NADP + 4,4-dimethyl-14alpha-formyl-5alpha-cholesta-8-en-3beta-ol | EC 1.14.13.70
11. rxn26786 | RXN66-13.c | NADPH + O2 + 4,4-dimethyl-14alpha-formyl-5alpha-cholesta-8-en-3beta-ol => H2O + NADP + Formate + 4,4-dimethyl-5-alpha-cholesta-8,14-dien-3-beta-ol | EC 1.14.13.70
12. rxn26788 | RXN66-14.c | NADPH + H+ + 4,4-dimethyl-5-alpha-cholesta-8,14-dien-3-beta-ol <=> NADP + 4,4-Dimethyl-5alpha-cholesta-8-en-3beta-ol | EC 1.3.1.70
13. rxn26797 | RXN66-15.c | O2 + H+ + 4,4-Dimethyl-5alpha-cholesta-8-en-3beta-ol + NADH-P-OR-NOP <=> H2O + 4alpha-hydroxymethyl-4beta-methyl-5alpha-cholesta-8-en-3beta-ol + NAD-P-OR-NOP | EC 1.14.13.72
14. rxn26806 | RXN66-16.c | O2 + H+ + 4alpha-hydroxymethyl-4beta-methyl-5alpha-cholesta-8-en-3beta-ol + NADH-P-OR-NOP <=> 2 H2O + 4alpha-formyl-4beta-methyl-5alpha-cholesta-8-en-3beta-ol + NAD-P-OR-NOP | EC 1.14.13.72
15. rxn26827 | RXN66-17.c | O2 + 4alpha-formyl-4beta-methyl-5alpha-cholesta-8-en-3beta-ol + NADH-P-OR-NOP <=> H2O + 4alpha-carboxy-4beta-methyl-5alpha-cholesta-8-en-3beta-ol + NAD-P-OR-NOP | EC 1.14.13.72
16. rxn26837 | RXN66-18.c | 4alpha-carboxy-4beta-methyl-5alpha-cholesta-8-en-3beta-ol + NAD-P-OR-NOP <=> CO2 + 4alpha-methyl-5alpha-cholesta-8-en-3-one + NADH-P-OR-NOP | EC 1.1.1.170
17. rxn26846 | RXN66-19.c | NADPH + H+ + 4alpha-methyl-5alpha-cholesta-8-en-3-one <=> NADP + 4alpha-methyl-cholesta-8-enol | EC 1.1.1.270; dG'0 -2.2 +/- 0.4 kcal/mol (eQuilibrator)
18. rxn26850 | RXN66-20.c | O2 + H+ + 4alpha-methyl-cholesta-8-enol + NADH-P-OR-NOP <=> H2O + 4alpha-hydroxymethyl-5alpha-cholesta-8-en-3beta-ol + NAD-P-OR-NOP | EC 1.14.13.72
19. rxn26859 | RXN66-21.c | O2 + H+ + 4alpha-hydroxymethyl-5alpha-cholesta-8-en-3beta-ol + NADH-P-OR-NOP <=> 2 H2O + 4alpha-formyl-5alpha-cholesta-8-en-3beta-ol + NAD-P-OR-NOP | EC 1.14.13.72
20. rxn26868 | RXN66-22.c | O2 + 4alpha-formyl-5alpha-cholesta-8-en-3beta-ol + NADH-P-OR-NOP <=> H2O + 4alpha-carboxy-5alpha-cholesta-8-en-3beta-ol + NAD-P-OR-NOP | EC 1.14.13.72
21. rxn26877 | RXN66-23.c | 4alpha-carboxy-5alpha-cholesta-8-en-3beta-ol + NAD-P-OR-NOP <=> CO2 + 5alpha-cholesta-8-en-3-one + NADH-P-OR-NOP | EC 1.1.1.170
22. rxn37499 | RXN66-23.c.metaexp.NADP_NADPH | NADP + 4alpha-carboxy-5alpha-cholesta-8-en-3beta-ol <=> NADPH + CO2 + 5alpha-cholesta-8-en-3-one | EC 1.1.1.170
23. rxn37500 | RXN66-23.c.metaexp.NAD_NADH | NAD + 4alpha-carboxy-5alpha-cholesta-8-en-3beta-ol <=> NADH + CO2 + 5alpha-cholesta-8-en-3-one | EC 1.1.1.170
24. rxn04993 | 5alpha-cholest-7-en-3beta-ol, NADPH:oxygen 5-oxidoreductase | NADPH + O2 + H+ + Lathosterol => 2 H2O + NADP + Provitamin D3 | EC 1.14.21.6
25. rxn17125 | delta7-sterol-C5(6)-desaturase | O2 + H+ + Lathosterol + NADH-P-OR-NOP <=> 2 H2O + Provitamin D3 + NAD-P-OR-NOP | EC 1.14.21.6
26. rxn23431 | squalene synthase | H+ + 2 Farnesyldiphosphate + NADH-P-OR-NOP <=> 2 PPi + Supraene + NAD-P-OR-NOP | EC 2.5.1.21
27. rxn48558 | unnamed reaction | O2 + Supraene + Reduced flavin <=> H2O + Flavin | EC 1.14.14.17
28. rxn37182 | squalene synthase | NADH + H+ + 2 Farnesyldiphosphate => NAD + 2 PPi + Supraene | EC 2.5.1.21
29. rxn45763 | unnamed reaction | O2 + 2 H+ + Lathosterol + 2 FERROCYTOCHROME-B5 <=> 2 H2O + Provitamin D3 + 2 FERRICYTOCHROME-B5
30. rxn31021 | RXN66-17-(NAD) | NADH + O2 + 4alpha-formyl-4beta-methyl-5alpha-cholesta-8-en-3beta-ol => H2O + NAD + 4alpha-carboxy-4beta-methyl-5alpha-cholesta-8-en-3beta-ol | EC 1.14.13.72
31. rxn37479 | RXN66-18.c.metaexp.NADP_NADPH | NADP + 4alpha-carboxy-4beta-methyl-5alpha-cholesta-8-en-3beta-ol <=> NADPH + CO2 + 4alpha-methyl-5alpha-cholesta-8-en-3-one | EC 1.1.1.170
32. rxn37480 | RXN66-18.c.metaexp.NAD_NADH | NAD + 4alpha-carboxy-4beta-methyl-5alpha-cholesta-8-en-3beta-ol <=> NADH + CO2 + 4alpha-methyl-5alpha-cholesta-8-en-3-one | EC 1.1.1.170
33. rxn31022 | RXN66-17-(NADP) | NADPH + O2 + 4alpha-formyl-4beta-methyl-5alpha-cholesta-8-en-3beta-ol => H2O + NADP + 4alpha-carboxy-4beta-methyl-5alpha-cholesta-8-en-3beta-ol | EC 1.14.13.72
34. rxn31027 | RXN66-22-(NAD) | NADH + O2 + 4alpha-formyl-5alpha-cholesta-8-en-3beta-ol => H2O + NAD + 4alpha-carboxy-5alpha-cholesta-8-en-3beta-ol | EC 1.14.13.72
35. rxn31028 | RXN66-22-(NADP) | NADPH + O2 + 4alpha-formyl-5alpha-cholesta-8-en-3beta-ol => H2O + NADP + 4alpha-carboxy-5alpha-cholesta-8-en-3beta-ol | EC 1.14.13.72
36. rxn37461 | RXN66-15.c.metaexp.NADP_NADPH | NADPH + O2 + H+ + 4,4-Dimethyl-5alpha-cholesta-8-en-3beta-ol => H2O + NADP + 4alpha-hydroxymethyl-4beta-methyl-5alpha-cholesta-8-en-3beta-ol | EC 1.14.13.72
37. rxn37467 | RXN66-16.c.metaexp.NADP_NADPH | NADPH + O2 + H+ + 4alpha-hydroxymethyl-4beta-methyl-5alpha-cholesta-8-en-3beta-ol => 2 H2O + NADP + 4alpha-formyl-4beta-methyl-5alpha-cholesta-8-en-3beta-ol | EC 1.14.13.72
38. rxn47955 | 4alpha-formyl-4beta-methyl-5alpha-cholesta-8-en-3beta-ol 4-hydroxylase | O2 + H+ + 4alpha-formyl-4beta-methyl-5alpha-cholesta-8-en-3beta-ol + 2 FERROCYTOCHROME-B5 <=> H2O + 4alpha-carboxy-4beta-methyl-5alpha-cholesta-8-en-3beta-ol + 2 FERRICYTOCHROME-B5
39. rxn37462 | RXN66-15.c.metaexp.NAD_NADH | NADH + O2 + H+ + 4,4-Dimethyl-5alpha-cholesta-8-en-3beta-ol => H2O + NAD + 4alpha-hydroxymethyl-4beta-methyl-5alpha-cholesta-8-en-3beta-ol | EC 1.14.13.72
40. rxn37468 | RXN66-16.c.metaexp.NAD_NADH | NADH + O2 + H+ + 4alpha-hydroxymethyl-4beta-methyl-5alpha-cholesta-8-en-3beta-ol => 2 H2O + NAD + 4alpha-formyl-4beta-methyl-5alpha-cholesta-8-en-3beta-ol | EC 1.14.13.72
41. rxn37481 | RXN66-20.c.metaexp.NADP_NADPH | NADPH + O2 + H+ + 4alpha-methyl-cholesta-8-enol => H2O + NADP + 4alpha-hydroxymethyl-5alpha-cholesta-8-en-3beta-ol | EC 1.14.13.72
42. rxn37487 | RXN66-21.c.metaexp.NADP_NADPH | NADPH + O2 + H+ + 4alpha-hydroxymethyl-5alpha-cholesta-8-en-3beta-ol => 2 H2O + NADP + 4alpha-formyl-5alpha-cholesta-8-en-3beta-ol | EC 1.14.13.72
43. rxn47822 | 4alpha-formyl-5alpha-cholesta-8-en-3beta-ol 4-hydroxylase | O2 + H+ + 4alpha-formyl-5alpha-cholesta-8-en-3beta-ol + 2 FERROCYTOCHROME-B5 <=> H2O + 4alpha-carboxy-5alpha-cholesta-8-en-3beta-ol + 2 FERRICYTOCHROME-B5
44. rxn37482 | RXN66-20.c.metaexp.NAD_NADH | NADH + O2 + H+ + 4alpha-methyl-cholesta-8-enol => H2O + NAD + 4alpha-hydroxymethyl-5alpha-cholesta-8-en-3beta-ol | EC 1.14.13.72
45. rxn37488 | RXN66-21.c.metaexp.NAD_NADH | NADH + O2 + H+ + 4alpha-hydroxymethyl-5alpha-cholesta-8-en-3beta-ol => 2 H2O + NAD + 4alpha-formyl-5alpha-cholesta-8-en-3beta-ol | EC 1.14.13.72
46. rxn40495 | 4alpha-hydroxymethyl-4beta-methyl-5alpha-cholesta-8-en-3beta-ol 4-dehydrogenase | O2 + 2 H+ + 4alpha-hydroxymethyl-4beta-methyl-5alpha-cholesta-8-en-3beta-ol + 2 FERROCYTOCHROME-B5 <=> 2 H2O + 4alpha-formyl-4beta-methyl-5alpha-cholesta-8-en-3beta-ol + 2 FERRICYTOCHROME-B5
47. rxn43116 | 4alpha-methyl-cholesta-8-enol 4-hydroxylase | O2 + 2 H+ + 4alpha-methyl-cholesta-8-enol + 2 FERROCYTOCHROME-B5 <=> H2O + 4alpha-hydroxymethyl-5alpha-cholesta-8-en-3beta-ol + 2 FERRICYTOCHROME-B5
48. rxn45049 | 4alpha-hydroxymethyl-5alpha-cholesta-8-en-3beta-ol 4-dehydrogenase | O2 + 2 H+ + 4alpha-hydroxymethyl-5alpha-cholesta-8-en-3beta-ol + 2 FERROCYTOCHROME-B5 <=> 2 H2O + 4alpha-formyl-5alpha-cholesta-8-en-3beta-ol + 2 FERRICYTOCHROME-B5
49. rxn43332 | 4,4-dimethyl-5alpha-cholesta-8-en-3-beta-ol 4-hydroxylase | O2 + 2 H+ + 4,4-Dimethyl-5alpha-cholesta-8-en-3beta-ol + 2 FERROCYTOCHROME-B5 <=> H2O + 4alpha-hydroxymethyl-4beta-methyl-5alpha-cholesta-8-en-3beta-ol + 2 FERRICYTOCHROME-B5
50. rxn43647 | 4,4-dimethyl-14alpha-hydroxymethyl-5alpha-cholesta-8-en-3beta-ol 14-dehydrogenase | O2 + Reduced flavin + 4,4-dimethyl-14alpha-hydroxymethyl-5alpha-cholesta-8-en-3beta-ol <=> 2 H2O + H+ + Flavin + 4,4-dimethyl-14alpha-formyl-5alpha-cholesta-8-en-3beta-ol
51. rxn48297 | 4,4-dimethyl-14alpha-formyl-5alpha-cholesta-8-en-3beta-ol deformylase | O2 + Reduced flavin + 4,4-dimethyl-14alpha-formyl-5alpha-cholesta-8-en-3beta-ol <=> H2O + Formate + 2 H+ + Flavin + 4,4-dimethyl-5-alpha-cholesta-8,14-dien-3-beta-ol
52. rxn45987 | 24,25-dihydrolanosterol 14-hydroxylase | O2 + 24,25-Dihydrolanosterol + Reduced flavin <=> H2O + H+ + Flavin + 4,4-dimethyl-14alpha-hydroxymethyl-5alpha-cholesta-8-en-3beta-ol

Name of this MetaCyc pathway: cholesterol biosynthesis II (via 24,25-dihydrolanosterol)
Classes: Sterol Biosynthesis; Fatty Acid and Lipid Biosynthesis
Contained in: superpathway of cholesterol biosynthesis
Contains: epoxysqualene biosynthesis; lanosterol biosynthesis